HSP90B1: innate immunity interactions
Curated in InnateDB. Organism: Homo sapiens.

ADRB2 physically associates with HSP90B1 (physical association). coimmunoprecipitation, epithelial cell, embryonic kidney cell line, PMID 23798571